Possible Homo sapiens genes, matched automatically to the figure's text: GPER1, SIRT1, GSK3B, CTNNB1

Caption: Estrogen-like molecules activate the classical estrogen signaling cascade and alternative pathways. Phytoestrogens and xenoestrogens bind to classical and non-classical ERs to enhance or disrupt estrogenic activity. Alternatively, xenoestrogens are capable of promoting ER dimers phosphorylation through the Frizzled/GSK3β/β-catenin signaling axis. Question marks denote the absence of a well-established axis between phosphorylated ERs dimers and soluble AMP-activated protein kinase (AMPK), sirtuin-1 (SIRT1), and extracellular-signal-related kinase (ERK). Once phosphorylated, ERs dimers translocate to the nucleus to begin the genomic pathway, controlling the expression of genes associated with cell survival/proliferation, neurogenesis, and oligodendrogenesis.
Paper: The Impact of Estrogen and Estrogen-Like Molecules in Neurogenesis and Neurodegeneration: Beneficial or Harmful?. Felipe A. Bustamante-Barrientos, et al. Front Cell Neurosci. 2021;15:636176. PMC7984366, FIGURE 3
Pathway figure: Estrogen-like molecules activate the classical estrogen signaling cascade and alternative pathways
